Glutamate decarboxylase (gene GAD2, UniProt B6A7R2, BMDBP00220)

Organism: Bos taurus
Type: enzyme
General function: Involved in carboxy-lyase activity

Associated metabolites
Pyridoxal 5'-phosphate